AFG3 (SGD:S000000819)
GO-CAM causal activity model. Organism: Saccharomyces cerevisiae S288C.

Annotated activities:
- AFG3 has ATP hydrolysis activity; input MRPL32 [PMID 19748354]
- AFG3 has ATP hydrolysis activity; input CCP1 [PMID 19748354]
- AFG3 has ATP hydrolysis activity [PMID 19748354]
- AFG3 has metallopeptidase activity [PMID 8681382]
- AFG3 acts in protein import into mitochondrial matrix [PMID 27398316]
- AFG3 acts in protein-containing complex assembly [PMID 8681382]
- AFG3 acts in protein maturation [PMID 12417197]
- AFG3 has zinc ion binding [PMID 30358795]
Other statements:
- AFG3 (located in mitochondrial inner boundary membrane) [PMID 19019989]
- AFG3 (located in mitochondrial inner membrane) [PMID 7926051]
- AFG3 (located in mitochondrion) [PMID 24769239]
- AFG3 (part of m-AAA complex) [PMID 8681382]